CAMSAP1
Organism: Homo sapiens
Identifier: Q5T5Y3
Protein name: Calmodulin-regulated spectrin-associated protein 1

Regulation collected from pathway and interaction resources:
- Signalling regulators without a cited paper, each acts on CAMSAP1: CDK2 [HPRD, PhosphoSite, iPTMnet, phosphoELM]
- AR (Androgen receptor) regulates transcription of CAMSAP1 [HTRIdb; PMID 20610535]
- EGR1 (Early growth response protein 1) regulates transcription of CAMSAP1 [ENCODE-proximal, PAZAR, ReMap, DoRothEA confidence B; PMID 20690147]
- Phosphorylation at Ser1080 by CDK2 [HPRD, PhosphoSite, phosphoELM]
- Binding partners, no direction known: PRKAR1B [HuRI, IntAct; PMID 32296183]

Intercellular roles and location: intracellular
NetPath pathways: Thymic stromal lymphopoietin (TSLP)